Argininosuccinate synthase (gene ARGG, UniProt Q186Z6, HMDBP12548); also called Citrulline--aspartate ligase

Organism: Clostridioides difficile 630
EC: 6.3.4.5
Domains: Arginosuc_synth (PF00764)

Reactions:
Adenosine triphosphate + Citrulline + L-Aspartic acid = Adenosine monophosphate + Pyrophosphate + Argininosuccinic acid (experimental data; R01954)

Associated metabolites:
Carbamoyl

Pathways:
Alanine, aspartate and glutamate metabolism (map00250); Arginine biosynthesis (map00220); Biosynthesis of amino acids (map01230); Biosynthesis of secondary metabolites (map01110); L-arginine biosynthesis

Gene Ontology:
Biological process: arginine biosynthetic process
Cellular component: cytoplasm
Molecular function: ATP binding; argininosuccinate synthase activity

References:
PMID 16804543